Calcium Waves in Differentiated Neuroblastoma Cells (CellML model, repository Biosimulant/models)

Publication: PMID 10866945

This is the original unchecked version of the model imported from the previous CellML model repository, 24-Jan-2006.
Intracellular calcium dynamics are frequently the subject of theoretical mathematical models (De Young and Keizer, 1992, Li and Rinzel, 1994, Keizer and Levine, 1996, Jafri-Rice-Winslow, 1998, and Snyder et al., 2000 are just a few examples of calcium dynamic models that have been coded up into CellML). The physical and chemical laws of calcium waves and oscillations can be expressed in terms of differential equations describing reaction kinetics, fluxes through membranes, and diffusion.
In this study, Charles C. Fink et al. produce an image-based model of a intracellular calcium wave in differentiated neuroblastoma cells (see below). One important conclusion from their analysis is that neuronal morphology plays a key role in controlling and shaping the inositol-1,4,5-triphosphate (IP3) dynamics that underlie the calcium wave. The model is comprised of several components including: IP3 dynamics — which account for IP3 synthesis at the plasma membrane, diffusion into the cytosol, and its degradation. Calcium dynamics — which calculate the changing intracellular calcium concentration. Channel kinetics — to describe calcium release from the endoplasmic reticulum (ER) into the cytosol through an IP3-sensitive channel. SERCA pump kinetics — to describe calcium uptake into the ER via the sarcoplasmic endoplasmic reticulum ATPase (SERCA) pumps. Leak — which models calcium leak from the ER to the cytosol. and Calcium buffering — with endogenous buffers.
IP3 dynamics — which account for IP3 synthesis at the plasma membrane, diffusion into the cytosol, and its degradation.
Calcium dynamics — which calculate the changing intracellular calcium concentration.
Channel kinetics — to describe calcium release from the endoplasmic reticulum (ER) into the cytosol through an IP3-sensitive channel.
SERCA pump kinetics — to describe calcium uptake into the ER via the sarcoplasmic endoplasmic reticulum ATPase (SERCA) pumps.
Leak — which models calcium leak from the ER to the cytosol.
Calcium buffering — with endogenous buffers.
Their model is based on experimental data. The binding of bradykinin (BK) to its receptor initiates a G-protein cascade, activation of phospholipase C, and degradation of phosphatidylinositol bisphosphate (PIP2) to IP3. IP3 then diffuses through the cytosol from the plasma membrane to the ER where it activates Ca2+ release through the IP3R channel. The concentration of cytosolic Ca2+ rises, and is subsequently reduced as Ca2+ binds to calcium buffers and is pumped back into the ER through the SERCA. This Ca2+ wave was captured by Fink et al. through the use of fluorescent microscopy. The model of this process was assembled using the Virtual Cell, a computational system for integrating experimentally recorded image, biochemical and electrophysiological data. The model was tested by comparing several simulation results with the real experimental data, and Fink et al. found that there was good spatiotemporal agreement between the two data sets.
It should be noted that the following CellML description (for the raw CellML description of the model, see below) is not quite true to the mathematical model published in the original paper (referenced below). Currently CellML is unable to handle spatial elements, but this will hopefully be possible in the near future with the development of FieldML, an XML based language for spatially variable models. This is important, as the relative positions of the cellular components such as receptors, pumps, channels and enzymes will determine the length of diffusion pathways and therefore the rate of reactions.
An Image-Based Model of Calcium Waves in Differentiated Neuroblastoma Cells, Charles C. Fink, Boris Slepchenko, Ion I. Moraru, James Watras, James C. Schaff, and Leslie M. Loew, 2000, Biophysical Journal , 79, 163-183. (Full text and PDF versions of the article are available to subscribers on the Biophysical Journal website.) PubMed ID: 10866945

Component IP3_dynamics
  values: IP3 = 3 micromolar, J_IP3 = 20.86 micromolar micrometre per second, k_0 = 1.188 first order rate constant, k_degr = 0.14 first order rate constant, IP3_0 = 0.16 micromolar, D_IP3 = 283 micrometre 2 per second
  j_IP3 = J_IP3 * exp((-k_0) * time)
  d(IP3)/dtime = D_IP3 * IP3 - k_degr * (IP3 - IP3_0)
Component ER
  values: Ca_ER = 400 micromolar
Component Calcium_dynamics
  values: Ca = 0.05 micromolar, D_Ca = 220 micrometre 2 per second, alpha = 0
  d(Ca)/dtime = D_Ca * Ca + alpha * (J_channel + -J_pump + J_leak) + R_buffering
Component Channel_kinetics
  values: J_max = 3500 flux, h = 0.8, K_act = 0.3 micromolar, K_IP3 = 0.8 micromolar, K_inh = 0.2 micromolar, k_on = 2.7 second order rate constant
  J_channel = J_max * (IP3 / (IP3 + K_IP3) * Ca / (Ca + K_act) * h)^3 * (1 - Ca / Ca_ER)
  d(h)/dtime = k_on * (K_inh - h * (Ca + K_inh))
Component SERCA_pump_kinetics
  values: V_max = 3.75 flux, K_p = 0.27 micromolar
  J_pump = V_max * Ca^2 / (Ca^2 + K_p^2)
Component Leak
  values: L = 0.1 flux
  J_leak = L * (1 - Ca / Ca_ER)
Component Calcium_buffering
  values: R1 = 0.1 flux, R2 = 0.1 flux, B1 = 450 micromolar, B2 = 75 micromolar, K1 = 10 micromolar, K2 = 0.24 micromolar, D_buffer = 50 micrometre 2 per second
  R_buffering = R1 + R2
  R1 = -k1_on * Ca * B1 + k1_off * CaB1
  R2 = -k2_on * Ca * B2 + k2_off * CaB2
  d(B1)/dtime = R1
  d(CaB1)/dtime = -R1
  d(B2)/dtime = D_buffer * B2 + R2
  d(CaB2)/dtime = D_buffer * CaB2 - R2
  K1 = k1_on / k1_off
  K2 = k2_on / k2_off
Component Plasma_membrane_extrusion_mechanisms
  values: gamma = 8 micrometre per second, Ca_c = 0.2 micromolar
  J_Ca = {gamma * (Ca - Ca_c) if Ca > Ca_c; otherwise 0}